EC 2.3.1.159: acridone synthase

Reaction catalysed:
- N-methylanthraniloyl-CoA + 3 malonyl-CoA + 3 H(+) = 1,3-dihydroxy-N-methylacridone + 3 CO2 + 4 CoA + H2O
Class: Transferases (EC 2.-.-.-) > Acyltransferases (EC 2.3.-.-) > Transferring groups other than amino-acyl groups (EC 2.3.1.-)
Rhea reactions: N-methylanthraniloyl-CoA + 3 malonyl-CoA + 3 H(+) = 1,3-dihydroxy-N-methylacridone + 3 CO2 + 4 CoA + H2O (RHEA:22224)

Swiss-Prot proteins (3 in 1 organisms):
- Ruta graveolens (Common rue): ACS2 (Q9FSC0), ACS3 (Q9FSC2), ACS4 (Q9FSC1)
